Enzyme: mycoredoxin
EC 1.20.4.3
Class: Oxidoreductases > Acting on phosphorus or arsenic in donors > With disulfide as acceptor
Systematic name: arseno-mycothiol:mycoredoxin oxidoreductase
Also called: Mrx1; MrxI

[Reaction]
- arseno-mycothiol + mycoredoxin = arsenite + mycothiol-mycoredoxin disulfide

[Substrates]
- arseno-mycothiol; mycoredoxin

[Products]
- arsenite; mycothiol-mycoredoxin disulfide

[Comment]
- Reduction of arsenate is part of a defense mechanism of the cell against toxic arsenate. The substrate arseno-mycothiol is formed by EC 2.8.4.2 (arsenate:mycothiol transferase). A second mycothiol recycles mycoredoxin and forms mycothione.

[Orthologs]
- mycoredoxin (mrx1, K18917)

[History]
- EC 1.20.4.3 created 2010

[References]
- Ordonez E et al. Arsenate reductase, mycothiol, and mycoredoxin concert thiol/disulfide exchange. J Biol Chem 284:15107-16 (2009) PMID:19286650
